Pathway figure: Network analysis of significantly enriched KEGG pathways in Ogg1Tgskeletal muscle
Paper: OGG1 increases exercise endurance via elevated skeletal muscle FGF21. Bhavya Blaze, et al. J Biol Chem. 2026 May;302(5). PMC13068818, F6
Text mining of the figure suggests these Homo sapiens genes: JAK2, PTPN6, CD72, CD5, CD69, SELL, BIK, CD19, RAC2, TIAM1, VAV1, SPIB, BANK1, PYCR1, MTHFD2, ALDH18A1, TRIB3, MINK1, RPS6KA5, MTHFD1, PSAT1, MS4A1, SHMT2, PHGDH, CD22, SERPINB7, CD79A, TNFRSF13C, ASNS, CR2, CD4, MYH7, SLAMF1, GAL, HCK, ODC1, PTPRC, MYC, CXCL10, CCR6, GSTM2, IKZF1, GRAP, ZAP70, UBASH3A, RPSA, RPS7, EIF3C, UTP20, RPS12, RPS8, EIF4EBP1, RPS4X, RPLP2, RPS15A, RPS27A, NEDD4L, IDE, GNL3, RPL12
Text mining of the figure suggests these Mus musculus genes: Siglecg, Jak2, Ptpn6, Cd72, Cd5, Cd69, Sell, Bik, Cd19, Rac2, Tiam1, Vav1, Spib, Bank1, Pycr1, Mthfd2, Aldh18a1, Trib3, Mink1, Rps6ka5, Mthfd1, Psat1, Ms4a1, Fcer2a, Shmt2, Phgdh, Cd22, Serpinb7, H2-Oa, Cd79a, Tnfrsf13c, Asns, H2-Ob, Cr2, Cd4, tk, Myh7, Amd2, Slamf1, Gal, Hck, Odc1, Ptprc, Myc, Carp3, Cxcl10, Ccr6, Gstm2, Ikzf1, Grap, Zap70, Ubash3a, Rpsa, Rps7, Eif3c, Utp20, Rps12, Rps8, Eif4ebp1, Rps4x, Rplp2, Rps15a, Rps27a, Nedd4l, Ide, Gm6525, Gnl3, Rpl12

Caption: Network analysis of significantly enriched KEGG pathways in Ogg1Tgskeletal muscle. Protein–protein interaction networks (A–C) of significantly enriched KEGG pathways using the differentially expressed genes from the Ogg1Tg skeletal muscle and their closely connected nodes. Pathways in cancer (A) and the MAPK signaling pathway (B) show a strong representation of immune signature genes and nutrient deprivation. The Ribosome (C) pathway shows upregulation of ribosome biogenesis. The pathways have a false discovery rate <0.01 and p < 0.05. The networks had a confidence (score) cutoff of 0.8 and a degree cutoff of 1. The color indicates the fold change gradient from −1 to 1, and the node size indicates the degree of interaction with other nodes. KEGG, Kyoto Encyclopedia of Genes and Genomes; MAPK, mitogen-activated protein kinase
